NADH to fumarate electron transfer

Source: MetaCyc pathway diagram

Processes:
1. 5 H+ + NADH + MQ [plasma membrane] => NAD+ + 4 H+ [outer membrane-bounded periplasmic space] + MQH2 [plasma membrane]
   catalysed by: NDH-1 (NuoF, NuoM, NuoB, NuoK, NuoE, NuoG, NuoJ, NuoN, NuoL, NuoC, NuoH, NuoA, NuoI)
2. fumarate + MQH2 <=> succinate + MQ
   catalysed by: fumarate reductase; FRD (FrdC, FrdD, FrdA, FrdB) (needs or is activated by a [4Fe-4S] iron-sulfur cluster [plasma membrane], FAD [plasma membrane], a [3Fe-4S] iron-sulfur cluster [plasma membrane], a [2Fe-2S] iron-sulfur cluster [plasma membrane]) (inhibited by malonate [plasma membrane], oxaloacetate [plasma membrane], pentachlorophenol [plasma membrane], 2-n-heptyl-4-hydroxyquinoline-N-oxide [plasma membrane], a ubiquinol analogue [plasma membrane], a 2-alkyl-dinitrophenol derivative [plasma membrane]); fumarate reductase (FrdB, FrdA, FrdC)

Identifier: PWY0-1336
